Receptor: SEMA4B
Organism: Homo sapiens
Protein name: Semaphorin-4B

Ligands in cell-cell communication lists:
- DCBLD2 (Discoidin, CUB and LCCL domain-containing protein 2): listed by Baccin 2019 (via LIANA), OmniPath ligrecextra; most lists have ligand and receptor the other way round
- PLXNB1 (Plexin-B1): listed by Cellinker (via LIANA)